PLXNC1: pathway-derived functional interactions
Reactome functional interaction network. Organism: Homo sapiens.

- PLXNC1 is functionally linked, without direction, to [same complex, shared input] SEMA7A.